Relations of Homo sapiens CIRBP-AS1 in Comparative Toxicogenomics Database, through Pathway Commons

CIRBP-AS1 is affected by aflatoxin B1 [PMID 22100608]; benzo[a]pyrene [PMID 27901495]; dicrotophos [PMID 28302478]; tunicamycin [PMID 29453283]; valproic acid [PMID 29154799].